Possible Homo sapiens genes, matched automatically to the figure's text: HM13, MIR760, AKT1, AKT2, AKT3, PIK3CA, PIK3CB, PIK3CD, PIK3CG, PIK3R3, PIK3R4, PIK3R5, PIK3R6, PIK3R1, PIK3R2, MTOR, MAP1LC3A

Caption: Downregulated HM13 could activate autophagy by inducing ER-stress, while HM13 upregulation could facilitate PI3K-AKT-mTOR pathway in breast cancer. Moreover, miR-760 negatively targets HM13 by binding to 3′-UTR of its mRNA. Thus, HM13 plays an oncogenic role in breast cancer progression.
Paper: Histocompatibility Minor 13 (HM13), targeted by miR-760, exerts oncogenic role in breast cancer by suppressing autophagy and activating PI3K-AKT-mTOR pathway. Haiyan Yang, et al. Cell Death Dis. 2022 Aug;13(8):728. PMC9509374, F8
Pathway figure: Schematic diagram showing HM13, targeted by miR-760, exerts oncogenic role in breast cancer through autophagy and PI3K-AKT-mTOR signaling
